RHEA:20309: catalase peroxidase (part 2 of 2)

Enzyme classification: EC 1.11.1.21, catalase peroxidase; EC 1.11.1.6, catalase
Equation: 2 H2O2 = O2 + 2 H2O
Left side:
- 2 x H2O2 [hydrogen peroxide]: CHEBI:16240; formula H2O2, charge 0; SMILES OO
Right side:
- O2 [dioxygen]: CHEBI:15379; formula O2, charge 0; SMILES O=O
- 2 x H2O [water]: CHEBI:15377; formula H2O, charge 0; SMILES O
Reaction SMILES (left to right): [H]OO[H].[H]OO[H]>>O=O.[H]O[H].[H]O[H]
Status: approved, chemically balanced.
Gene Ontology function: GO:0004096 catalase activity
Cross-references: EcoCyc CATAL-RXN; MetaCyc CATAL-RXN; Reactome R-HSA-1222704.2; Reactome R-HSA-76031.3; KEGG R00009
Specific form of: AH2 + H2O2 = A + 2 H2O (RHEA:30275)

- Methanosarcina acetivorans (strain ATCC 35395 / DSM 2834 / JCM 12185 / C2A): katG, Catalase-peroxidase (Q8TS34; by sequence model)
- Methanosarcina barkeri (strain Fusaro / DSM 804): kat, Catalase (O93662; by sequence model)
- Methanospirillum hungatei JF-1 (strain ATCC 27890 / DSM 864 / NBRC 100397 / JF-1): katG, Catalase-peroxidase (Q2FSF4; by sequence model)
- Methylacidiphilum infernorum (isolate V4) (Methylokorus infernorum (strain V4)): katG, Catalase-peroxidase (B3E099; by sequence model)
- Methylibium petroleiphilum (strain ATCC BAA-1232 / LMG 22953 / PM1): katG, Catalase-peroxidase (A2SMA4; by sequence model)
- Methylobacterium radiotolerans (strain ATCC 27329 / DSM 1819 / JCM 2831 / NBRC 15690 / NCIMB 10815 / 0-1): katG, Catalase-peroxidase (B1M869; by sequence model)
- Micrococcus luteus (Micrococcus lysodeikticus): katA, Catalase (P29422; by sequence model)
- Mus musculus (Mouse): Cat, Catalase (P24270; by sequence model)
- Mycobacterium avium: katE, Catalase HPII (P50979; by sequence model)
- Mycobacterium avium (strain 104): katG, Catalase-peroxidase (A0QGA4; by sequence model)
- Mycobacterium bovis (strain ATCC BAA-935 / AF2122/97): katG, Catalase-peroxidase (P46817; by sequence model)
- Mycobacterium bovis (strain BCG / Pasteur 1173P2): katG, Catalase-peroxidase (A1KJX3; by sequence model)
- Mycobacterium bovis (strain BCG / Tokyo 172 / ATCC 35737 / TMC 1019): katG, Catalase-peroxidase (C1API8; by sequence model)
- Mycobacterium intracellulare: katG, Catalase-peroxidase (Q04657; by sequence model)
- Mycobacterium marinum (strain ATCC BAA-535 / M): katG, Catalase-peroxidase (B2HE73; by sequence model)
- Mycobacterium sp. (strain JLS): katG, Catalase-peroxidase (A3Q016; by sequence model)
- Mycobacterium sp. (strain KMS): katG, Catalase-peroxidase (A1UGG4; by sequence model)
- Mycobacterium sp. (strain MCS): katG, Catalase-peroxidase (Q1B8J4; by sequence model)
- Mycobacterium tuberculosis (strain ATCC 25177 / H37Ra): katG, Catalase-peroxidase (A5U3S7; by sequence model)
- Mycobacterium tuberculosis (strain ATCC 35801 / TMC 107 / Erdman): katG, Catalase-peroxidase (H8F3Q9; by sequence model)
- Mycobacterium tuberculosis (strain CDC 1551 / Oshkosh): katG, Catalase-peroxidase (P9WIE4; by sequence model)
- Mycobacterium ulcerans (strain Agy99): katG, Catalase-peroxidase (A0PQH6; by sequence model)
- Mycobacteroides abscessus (strain ATCC 19977 / DSM 44196 / CCUG 20993 / CIP 104536 / JCM 13569 / NCTC 13031 / TMC 1543 / L948) (Mycobacterium abscessus): katG, Catalase-peroxidase (B1MBD0; by sequence model)
- Mycolicibacterium austroafricanum (Mycobacterium austroafricanum): katG, Catalase-peroxidase (Q9R2E9; by sequence model)
- Mycolicibacterium fortuitum (Mycobacterium fortuitum): katG1, Catalase-peroxidase 1 (O08404; by sequence model); katG2, Catalase-peroxidase 2 (O08405; by sequence model)
- Mycolicibacterium gilvum (strain PYR-GCK) (Mycobacterium gilvum (strain PYR-GCK)): katG, Catalase-peroxidase (A4TA35; by sequence model)
- Mycolicibacterium paratuberculosis (strain ATCC BAA-968 / K-10) (Mycobacterium paratuberculosis): katG, Catalase-peroxidase (Q73ZD5; by sequence model)
- Mycolicibacterium smegmatis (Mycobacterium smegmatis): katG, Catalase-peroxidase (P0C580; by sequence model)
- Mycolicibacterium smegmatis (strain ATCC 700084 / mc(2)155) (Mycobacterium smegmatis): katG2, Catalase-peroxidase 2 (A0QXX7; by sequence model); katG3, Catalase-peroxidase 3 (A0QYP1; by sequence model); katG1, Catalase-peroxidase 1 (A0R609; by sequence model)
- Mycolicibacterium vanbaalenii (strain DSM 7251 / JCM 13017 / BCRC 16820 / KCTC 9966 / NRRL B-24157 / PYR-1) (Mycobacterium vanbaalenii): katG2, Catalase-peroxidase 2 (A1T9D9; by sequence model); katG1, Catalase-peroxidase 1 (A1TA09; by sequence model)
- Mycosarcoma maydis (Corn smut fungus) (Ustilago maydis): katG, Catalase-peroxidase (Q4P914; by sequence model)
- Natronomonas pharaonis (strain ATCC 35678 / DSM 2160 / CIP 103997 / JCM 8858 / NBRC 14720 / NCIMB 2260 / Gabara) (Halobacterium pharaonis): katG, Catalase-peroxidase (Q3IQZ9; by sequence model)
- Neisseria gonorrhoeae: katA, Catalase (Q59602; by sequence model)
- Nicotiana plumbaginifolia (Leadwort-leaved tobacco) (Tex-Mex tobacco): CAT1, Catalase isozyme 1 (P49315; by sequence model); CAT2, Catalase isozyme 2 (P49316; by sequence model); CAT3, Catalase isozyme 3 (P49317; by sequence model)
- Nicotiana tabacum (Common tobacco): CAT-1, Catalase isozyme 1 (P49319; by sequence model)
- Nitratidesulfovibrio vulgaris (strain DSM 19637 / Miyazaki F) (Desulfovibrio vulgaris): katA, Catalase (Q9ZN99; by sequence model)
- Nitrobacter hamburgensis (strain DSM 10229 / NCIMB 13809 / X14): katG, Catalase-peroxidase (Q1QS58; by sequence model)
- Nitrobacter winogradskyi (strain ATCC 25391 / DSM 10237 / CIP 104748 / NCIMB 11846 / Nb-255): katG, Catalase-peroxidase (Q3SWP3; by sequence model)
- Nocardia farcinica (strain IFM 10152): katG, Catalase-peroxidase (Q5YVJ4; by sequence model)
- Nocardioides sp. (strain ATCC BAA-499 / JS614): katG, Catalase-peroxidase (A1SF13; by sequence model)
- Novosphingobium aromaticivorans (strain ATCC 700278 / DSM 12444 / CCUG 56034 / CIP 105152 / NBRC 16084 / F199): katG, Catalase-peroxidase (Q2G479; by sequence model)
- Onchocerca volvulus endobacterium: cat, Catalase (Q27710; by sequence model)
- Oryza sativa subsp. indica (Rice): CATB, Catalase isozyme B (A2YH64; by sequence model); OsI_09857, Catalase isozyme C (B8AME2; by sequence model); Catalase isozyme A (P0C549; by sequence model)
- Paraburkholderia phytofirmans (strain DSM 17436 / LMG 22146 / PsJN) (Burkholderia phytofirmans): katG, Catalase-peroxidase (B2T4H0; by sequence model)
- Paraburkholderia xenovorans (strain LB400): katG, Catalase-peroxidase (Q13US7; by sequence model)
- Paracidovorax citrulli (strain AAC00-1) (Acidovorax citrulli): katG, Catalase-peroxidase (A1TRV8; by sequence model)
- Paracoccus denitrificans (strain Pd 1222): katG, Catalase-peroxidase (A1B4Z0; by sequence model)
- Parafrankia sp. (strain EAN1pec): katG, Catalase-peroxidase (A8LBC6; by sequence model)
- Parastagonospora nodorum (strain SN15 / ATCC MYA-4574 / FGSC 10173) (Glume blotch fungus) (Phaeosphaeria nodorum): katG, Catalase-peroxidase (Q0U324; by sequence model)
- Parvibaculum lavamentivorans (strain DS-1 / DSM 13023 / NCIMB 13966): katG, Catalase-peroxidase (A7HT94; by sequence model)
- Pectobacterium atrosepticum (strain SCRI 1043 / ATCC BAA-672) (Erwinia carotovora subsp. atroseptica): katG, Catalase-peroxidase (Q6D5X9; by sequence model)
- Pectobacterium carotovorum subsp. carotovorum (strain PC1): katG, Catalase-peroxidase (C6DK50; by sequence model)
- Pelobacter propionicus (strain DSM 2379 / NBRC 103807 / OttBd1): katG, Catalase-peroxidase (A1ANT3; by sequence model)
- Pelodictyon phaeoclathratiforme (strain DSM 5477 / BU-1): katG, Catalase-peroxidase (B4SAT7; by sequence model)
- Penicillium janthinellum (Penicillium vitale): Catalase (P11934; by sequence model); Catalase (P81138; by sequence model)
- Persephonella marina (strain DSM 14350 / EX-H1): katG, Catalase-peroxidase (C0QQ02; by sequence model)
- Phenylobacterium zucineum (strain HLK1): katG, Catalase-peroxidase (B4R8U3; by sequence model)
- Pichia angusta (Yeast) (Hansenula polymorpha): PXP9, Peroxisomal catalase (P30263; by sequence model)
- Picosynechococcus sp. (strain ATCC 27264 / PCC 7002 / PR-6) (Agmenellum quadruplicatum): katG, Catalase-peroxidase (B1XK45; by sequence model)
- Pisum sativum (Garden pea) (Lathyrus oleraceus): Catalase (P25890; by sequence model)
- Podospora anserina (strain S / ATCC MYA-4624 / DSM 980 / FGSC 10383) (Pleurage anserina): katG, Catalase-peroxidase (B2ASU5; by sequence model)
- Polaromonas sp. (strain JS666 / ATCC BAA-500): katG, Catalase-peroxidase (Q12FQ6; by sequence model)
- Polynucleobacter asymbioticus (strain DSM 18221 / CIP 109841 / QLW-P1DMWA-1) (Polynucleobacter necessarius subsp. asymbioticus): katG, Catalase-peroxidase (A4T0J1; by sequence model)
- Pongo abelii (Sumatran orangutan) (Pongo pygmaeus abelii): CAT, Catalase (Q5RF10; by sequence model)
- Prosthecochloris aestuarii (strain DSM 271 / SK 413): katG, Catalase-peroxidase (B4S3B3; by sequence model)
- Proteus mirabilis: katA, Catalase (P42321; by sequence model)
- Pseudoalteromonas atlantica (strain T6c / ATCC BAA-1087): katG, Catalase-peroxidase (Q15UE5; by sequence model)
- Pseudomonas entomophila (strain DSM 28517 / CCUG 61470 / CECT 7985 / L48): katG, Catalase-peroxidase (Q1IAY6; by sequence model)
- Pseudomonas fluorescens (strain ATCC BAA-477 / NRRL B-23932 / Pf-5): katG, Catalase-peroxidase (Q4KD86; by sequence model)
- Pseudomonas fluorescens (strain Pf0-1): katG, Catalase-peroxidase (Q3KE62; by sequence model)
- Pseudomonas putida (Arthrobacter siderocapsulatus): katE, Catalase HPII (P95539; by sequence model); katA, Catalase A (Q59714; curator inference; PMID:9358059)
- Pseudomonas putida (strain ATCC 47054 / DSM 6125 / CFBP 8728 / NCIMB 11950 / KT2440): katG, Catalase-peroxidase (Q88GQ0; by sequence model)
- Pseudomonas putida (strain ATCC 700007 / DSM 6899 / JCM 31910 / BCRC 17059 / LMG 24140 / F1): katG, Catalase-peroxidase (A5W241; by sequence model)
- Pseudomonas putida (strain GB-1): katG, Catalase-peroxidase (B0KNK9; by sequence model)
- Pseudomonas putida (strain W619): katG, Catalase-peroxidase (B1J7Q1; by sequence model)
- Pseudomonas savastanoi pv. phaseolicola (strain 1448A / Race 6) (Pseudomonas syringae pv. phaseolicola (strain 1448A / Race 6)): katG, Catalase-peroxidase (Q48E42; by sequence model)
- Pseudomonas syringae pv. syringae: katB, Catalase (P46206; by sequence model)
- Pseudomonas syringae pv. syringae (strain B728a): katG, Catalase-peroxidase (Q4ZNN4; by sequence model)
- Pseudomonas syringae pv. tomato (strain ATCC BAA-871 / DC3000): katG, Catalase-peroxidase (Q87WL6; by sequence model)
- Pseudothermotoga lettingae (strain ATCC BAA-301 / DSM 14385 / NBRC 107922 / TMO) (Thermotoga lettingae): katG, Catalase-peroxidase (A8F6I7; by sequence model)
- Psychromonas ingrahamii (strain DSM 17664 / CCUG 51855 / 37): katG, Catalase-peroxidase (A1SWM1; by sequence model)
- Pyrenophora tritici-repentis (strain Pt-1C-BFP) (Wheat tan spot fungus) (Drechslera tritici-repentis): katG, Catalase-peroxidase (B2WH84; by sequence model)
- Ralstonia nicotianae (strain ATCC BAA-1114 / GMI1000) (Ralstonia solanacearum): katG, Catalase-peroxidase (Q8Y1B4; by sequence model)
- Ralstonia pickettii (strain 12J): katG, Catalase-peroxidase (B2UBU5; by sequence model)
- Rattus norvegicus (Rat): Cat, Catalase (P04762; by sequence model)
- Rhizobium etli (strain ATCC 51251 / DSM 11541 / JCM 21823 / NBRC 15573 / CFN 42): katG, Catalase-peroxidase (Q2JZT8; by sequence model)
- Rhizobium etli (strain CIAT 652): katG, Catalase-peroxidase (B3Q4F9; by sequence model)
- Rhizobium johnstonii (strain DSM 114642 / LMG 32736 / 3841) (Rhizobium leguminosarum bv. viciae): katG, Catalase-peroxidase (Q1M498; by sequence model)
- Rhizobium leguminosarum bv. phaseoli: katG, Catalase-peroxidase (Q8RJZ6; by sequence model)
- Rhizobium meliloti (strain 1021) (Ensifer meliloti) (Sinorhizobium meliloti): katA, Catalase A (P95631); katG, Catalase-peroxidase (Q92XG8; by sequence model); katE, Catalase C (Q9X576; by sequence model)
- Rhizobium rhizogenes (strain K84 / ATCC BAA-868) (Agrobacterium radiobacter): katG, Catalase-peroxidase (B9JKI5; by sequence model)
- Rhodobacter capsulatus (Rhodopseudomonas capsulata): katG, Catalase-peroxidase (P37743)
- Rhodococcus erythropolis (strain PR4 / NBRC 100887): katG, Catalase-peroxidase (C0ZSW0; by sequence model)
- Rhodococcus jostii (strain RHA1): katG, Catalase-peroxidase (Q0S5Y0; by sequence model)
- Rhodococcus opacus (strain B4): katG, Catalase-peroxidase (C1AV76; by sequence model)
- Rhodopirellula baltica (strain DSM 10527 / NCIMB 13988 / SH1): katG, Catalase-peroxidase (Q7UUW9; by sequence model)
- Rhodopseudomonas palustris (strain ATCC BAA-98 / CGA009): katG, Catalase-peroxidase (Q6NCP1; by sequence model)
- Rhodopseudomonas palustris (strain BisA53): katG, Catalase-peroxidase (Q07V22; by sequence model)
- Rhodopseudomonas palustris (strain BisB18): katG, Catalase-peroxidase (Q21CF0; by sequence model)
- Rhodopseudomonas palustris (strain BisB5): katG, Catalase-peroxidase (Q13EM6; by sequence model)
- Rhodopseudomonas palustris (strain HaA2): katG, Catalase-peroxidase (Q2J2I9; by sequence model)
- Rhodopseudomonas palustris (strain TIE-1): katG, Catalase-peroxidase (B3QAA7; by sequence model)
- Ricinus communis (Castor bean): CAT2, Catalase isozyme 2 (P49318); CAT1, Catalase isozyme 1 (Q01297; by sequence model)
- Roseobacter denitrificans (strain ATCC 33942 / OCh 114) (Erythrobacter sp. (strain OCh 114)) (Roseobacter denitrificans): katG, Catalase-peroxidase (Q167Q3; by sequence model)
- Ruegeria pomeroyi (strain ATCC 700808 / DSM 15171 / DSS-3) (Silicibacter pomeroyi): katG, Catalase-peroxidase (Q5LLG6; by sequence model)
- Ruegeria sp. (strain TM1040) (Silicibacter sp.): katG, Catalase-peroxidase (Q1GCU3; by sequence model)
- Saccharomyces cerevisiae (strain ATCC 204508 / S288c) (Baker's yeast): CTT1, Catalase T (P06115; by sequence model); CTA1, Peroxisomal catalase A (P15202; by sequence model)
- Saccharomyces cerevisiae (strain YJM789) (Baker's yeast): CTT1, Catalase T (A6ZV70; by sequence model)
- Saccharophagus degradans (strain 2-40 / ATCC 43961 / DSM 17024): katG, Catalase-peroxidase (Q21DT6; by sequence model)
- Saccharopolyspora erythraea (strain ATCC 11635 / DSM 40517 / JCM 4748 / NBRC 13426 / NCIMB 8594 / NRRL 2338): katG, Catalase-peroxidase (A4FIR1; by sequence model)
- Salinibacter ruber (strain DSM 13855 / M31): katG, Catalase-peroxidase (Q2RZX7; by sequence model)
- Salinispora arenicola (strain CNS-205): katG, Catalase-peroxidase (A8M0L5; by sequence model)
- Salinispora tropica (strain ATCC BAA-916 / DSM 44818 / JCM 13857 / NBRC 105044 / CNB-440): katG, Catalase-peroxidase (A4X6K7; by sequence model)
- Salmonella arizonae (strain ATCC BAA-731 / CDC346-86 / RSK2980): katG, Catalase-peroxidase (A9MI19; by sequence model)
- Salmonella choleraesuis (strain SC-B67): katG, Catalase-peroxidase (Q57HA8; by sequence model)
- Salmonella heidelberg (strain SL476): katG, Catalase-peroxidase (B4TCP6; by sequence model)
- Salmonella newport (strain SL254): katG, Catalase-peroxidase (B4T0V5; by sequence model)
- Salmonella paratyphi A (strain AKU_12601): katG, Catalase-peroxidase (B5BJM5; by sequence model)
- Salmonella paratyphi A (strain ATCC 9150 / SARB42): katG, Catalase-peroxidase (Q5PK60; by sequence model)
- Salmonella paratyphi B (strain ATCC BAA-1250 / SPB7): katG, Catalase-peroxidase (A9N0F0; by sequence model)
- Salmonella schwarzengrund (strain CVM19633): katG, Catalase-peroxidase (B4TQG7; by sequence model)
- Salmonella typhi: katG, Catalase-peroxidase (Q8Z303; by sequence model)
- Salmonella typhimurium (strain LT2 / SGSC1412 / ATCC 700720): katG, Catalase-peroxidase (P17750; by sequence model)
- Schizosaccharomyces pombe (strain 972 / ATCC 24843) (Fission yeast): cta1, Catalase (P55306; by sequence model)
- Secale cereale (Rye): Catalase (P55310)
- Serratia proteamaculans (strain 568): katG, Catalase-peroxidase (A8GGQ0; by sequence model)
- Shewanella amazonensis (strain ATCC BAA-1098 / SB2B): katG2, Catalase-peroxidase 2 (A1S3J7; by sequence model); katG1, Catalase-peroxidase 1 (A1SAR6; by sequence model)
- Shewanella baltica (strain OS155 / ATCC BAA-1091): katG, Catalase-peroxidase (A3D0Y7; by sequence model)
- Shewanella baltica (strain OS185): katG, Catalase-peroxidase (A6WS27; by sequence model)
- Shewanella baltica (strain OS195): katG, Catalase-peroxidase (A9L1H8; by sequence model)
- Shewanella denitrificans (strain OS217 / ATCC BAA-1090 / DSM 15013): katG, Catalase-peroxidase (Q12PF6; by sequence model)
- Shewanella frigidimarina (strain NCIMB 400): katG2, Catalase-peroxidase 2 (Q07YF5; by sequence model); katG1, Catalase-peroxidase 1 (Q082Q2; by sequence model)
- Shewanella halifaxensis (strain HAW-EB4): katG, Catalase-peroxidase (B0TRN5; by sequence model)
- Shewanella loihica (strain ATCC BAA-1088 / PV-4): katG, Catalase-peroxidase (A3QAT3; by sequence model)
- Shewanella oneidensis (strain ATCC 700550 / JCM 31522 / CIP 106686 / LMG 19005 / NCIMB 14063 / MR-1): katG1, Catalase-peroxidase 1 (Q8E981; by sequence model); katG2, Catalase-peroxidase 2 (Q8EIV5; by sequence model)
- Shewanella putrefaciens (strain CN-32 / ATCC BAA-453): katG, Catalase-peroxidase (A4Y2G4; by sequence model)
- Shewanella sp. (strain ANA-3): katG1, Catalase-peroxidase 1 (A0KRY0; by sequence model); katG2, Catalase-peroxidase 2 (A0L153; by sequence model)
- Shewanella sp. (strain MR-4): katG2, Catalase-peroxidase 2 (Q0HES2; by sequence model); katG1, Catalase-peroxidase 1 (Q0HNH6; by sequence model)
- Shewanella sp. (strain MR-7): katG1, Catalase-peroxidase 1 (Q0HQB2; by sequence model); katG2, Catalase-peroxidase 2 (Q0HZ78; by sequence model)
- Shewanella sp. (strain W3-18-1): katG, Catalase-peroxidase (A1REM5; by sequence model)
- Shewanella woodyi (strain ATCC 51908 / MS32): katG, Catalase-peroxidase (B1KFI8; by sequence model)
- Shigella boydii serotype 18 (strain CDC 3083-94 / BS512): katG, Catalase-peroxidase (B2TWE0; by sequence model)
- Shigella boydii serotype 4 (strain Sb227): katG, Catalase-peroxidase (Q31U45; by sequence model)
- Shigella flexneri: katG, Catalase-peroxidase (Q83IT3; by sequence model)
- Shigella flexneri serotype 5b (strain 8401): katG, Catalase-peroxidase (Q0SY48; by sequence model)
- Shigella sonnei (strain Ss046): katG, Catalase-peroxidase (Q3YV31; by sequence model)
- Sinorhizobium fredii (strain NBRC 101917 / NGR234): katG, Catalase-peroxidase (Q6W102; by sequence model)
- Sinorhizobium medicae (strain WSM419) (Ensifer medicae): katG, Catalase-peroxidase (A6UKC3; by sequence model)
- Solanum lycopersicum (Tomato) (Lycopersicon esculentum): CAT1, Catalase isozyme 1 (P30264; by sequence model); CAT2, Catalase isozyme 2 (Q9XHH3; by sequence model)
- Solanum melongena (Eggplant) (Aubergine): Catalase (P55311; by sequence model)
- Solanum tuberosum (Potato): CAT1, Catalase isozyme 1 (P49284; by sequence model); CAT2, Catalase isozyme 2 (P55312; by sequence model)
- Soldanella alpina (Alpine snowbell): Catalase (O24339; by sequence model)
- Solibacter usitatus (strain Ellin6076): katG, Catalase-peroxidase (Q02A20; by sequence model)
- Sphingopyxis alaskensis (strain DSM 13593 / LMG 18877 / RB2256) (Sphingomonas alaskensis): katG, Catalase-peroxidase (Q1GR67; by sequence model)
- Staphylococcus aureus: katA, Catalase (Q9L4S1; by sequence model)
- Staphylococcus aureus (strain COL): katA, Catalase (Q5HG86; by sequence model)
- Staphylococcus aureus (strain MRSA252): katA, Catalase (Q6GH72; by sequence model)
- Staphylococcus aureus (strain MSSA476): katA, Catalase (Q6G9M4; by sequence model)
- Staphylococcus aureus (strain MW2): katA, Catalase (Q8NWV5; by sequence model)
- Staphylococcus aureus (strain Mu50 / ATCC 700699): katA, Catalase (Q99UE2; by sequence model)
- Staphylococcus aureus (strain N315): katA, Catalase (Q7A5T2; by sequence model)
- Staphylococcus aureus (strain NCTC 8325 / PS 47): katA, Catalase (Q2FYU7; by sequence model)
- Staphylococcus aureus (strain USA300): katA, Catalase (Q2FH99; by sequence model)
- Staphylococcus aureus (strain bovine RF122 / ET3-1): katA, Catalase (Q2YXT2; by sequence model)
- Staphylococcus epidermidis: katA, Catalase (Q2PUJ9; by sequence model)
- Staphylococcus epidermidis (strain ATCC 12228 / FDA PCI 1200): katA, Catalase (Q8CPD0; by sequence model)
- Staphylococcus epidermidis (strain ATCC 35984 / DSM 28319 / BCRC 17069 / CCUG 31568 / BM 3577 / RP62A): katA, Catalase (Q5HPK8; by sequence model)
- Staphylococcus haemolyticus (strain JCSC1435): katA, Catalase (Q4L643; by sequence model)
- Staphylococcus saprophyticus subsp. saprophyticus (strain ATCC 15305 / DSM 20229 / NCIMB 8711 / NCTC 7292 / S-41): katA, Catalase (Q49XC1; by sequence model)
- Staphylococcus warneri: katA, Catalase (Q9KW19; by sequence model)
- Staphylococcus xylosus: katB, Catalase B (Q66V81; by sequence model); katA, Catalase A (Q9EV50; by sequence model)
- Streptomyces ambofaciens: katG, Catalase-peroxidase (A0ACX8; by sequence model)
- Streptomyces coelicolor (strain ATCC BAA-471 / A3(2) / M145): katG, Catalase-peroxidase (Q9RJH9; by sequence model); katA, Catalase (Q9Z598; by sequence model)
- Streptomyces griseus subsp. griseus (strain JCM 4626 / CBS 651.72 / NBRC 13350 / KCC S-0626 / ISP 5235): katG, Catalase-peroxidase (B1W5Q9; by sequence model)
- Streptomyces reticuli: katG, Catalase-peroxidase (O87864; by sequence model)
- Streptomyces venezuelae (strain ATCC 10712 / CBS 650.69 / DSM 40230 / JCM 4526 / NBRC 13096 / PD 04745): bca, Bromoperoxidase-catalase (P33569; by sequence model)
- Stutzerimonas stutzeri (strain A1501) (Pseudomonas stutzeri): katG, Catalase-peroxidase (A4VK13; by sequence model)
- Sus scrofa (Pig): CAT, Catalase (O62839; by sequence model)
- Symbiobacterium thermophilum (strain DSM 24528 / JCM 14929 / IAM 14863 / T): katG, Catalase-peroxidase (Q67LP5; by sequence model)
- Synechococcus elongatus (strain ATCC 33912 / PCC 7942 / FACHB-805) (Anacystis nidulans R2): katG, Catalase-peroxidase (Q31MN3; by sequence model)
- Synechococcus sp. (strain ATCC 27144 / PCC 6301 / SAUG 1402/1) (Anacystis nidulans): katG, Catalase-peroxidase (Q5MZ99; by sequence model)
- Synechococcus sp. (strain CC9605): katG, Catalase-peroxidase (Q3AN75; by sequence model)
- Synechococcus sp. (strain RCC307): katG, Catalase-peroxidase (A5GTX8; by sequence model)
- Synechococcus sp. (strain WH7803): katG, Catalase-peroxidase (A5GJV3; by sequence model)
- Synechocystis sp. (strain ATCC 27184 / PCC 6803 / Kazusa): katG, Catalase-peroxidase (P73911; by sequence model)
- Syntrophotalea carbinolica (strain DSM 2380 / NBRC 103641 / GraBd1) (Pelobacter carbinolicus): katG, Catalase-peroxidase (Q3A5D3; by sequence model)
- Talaromyces marneffei (Penicillium marneffei): katG, Catalase-peroxidase (Q8NJN2; by sequence model)
- Thioalkalivibrio sulfidiphilus (strain HL-EbGR7): katG, Catalase-peroxidase (B8GPM6; by sequence model)
- Toxoplasma gondii: Peroxisomal catalase (Q9XZD5; by sequence model)
- Trichlorobacter lovleyi (strain ATCC BAA-1151 / DSM 17278 / SZ) (Geobacter lovleyi): katG, Catalase-peroxidase (B3EBB7; by sequence model)
- Triticum aestivum (Wheat): CATA, Catalase (P55313; by sequence model); CAT1, Catalase-1 (Q43206; by sequence model)
- Vibrio campbellii (strain ATCC BAA-1116): katG, Catalase-peroxidase (A7MZ01; by sequence model)
- Vibrio cholerae serotype O1 (strain ATCC 39315 / El Tor Inaba N16961): VC_1585, Catalase (Q9KRQ1; by sequence model); katG, Catalase-peroxidase (Q9KRS6; by sequence model)
- Vibrio cholerae serotype O1 (strain ATCC 39541 / Classical Ogawa 395 / O395): katG, Catalase-peroxidase (A5F7X7; by sequence model)
- Vibrio cholerae serotype O1 (strain M66-2): katG, Catalase-peroxidase (C3LMN9; by sequence model)
- Vibrio parahaemolyticus serotype O3:K6 (strain RIMD 2210633): katG2, Catalase-peroxidase 2 (Q87I38; by sequence model); katG1, Catalase-peroxidase 1 (Q87J02; by sequence model); VPA0305, Catalase (Q87JE8; by sequence model)
- Vibrio vulnificus (strain CMCP6): VV2_1473, Catalase (Q8D452; by sequence model); katG, Catalase-peroxidase (Q8D951; by sequence model)
- Vibrio vulnificus (strain YJ016): VVA0294, Catalase (Q7MFM6; by sequence model); katG, Catalase-peroxidase (Q7MLC1; by sequence model)
- Vigna radiata var. radiata (Mung bean) (Phaseolus aureus): Catalase (P32290; by sequence model)
- Xanthomonas campestris pv. campestris (strain 8004): katG, Catalase-peroxidase (Q4US88; by sequence model)
- Xanthomonas campestris pv. campestris (strain ATCC 33913 / DSM 3586 / NCPPB 528 / LMG 568 / P 25): katG, Catalase-peroxidase (Q8PBB7; by sequence model)
- Xanthomonas campestris pv. campestris (strain B100): katG, Catalase-peroxidase (B0RXD3; by sequence model)
- Xanthomonas citri pv. citri (strain 306): katG, Catalase-peroxidase (Q8PMX4; by sequence model)
- Xanthomonas euvesicatoria pv. vesicatoria (strain 85-10) (Xanthomonas campestris pv. vesicatoria): katG, Catalase-peroxidase (Q3BVY2; by sequence model)
- Xylella fastidiosa (strain 9a5c): katG, Catalase-peroxidase (Q9PBB2; by sequence model)
- Xylella fastidiosa (strain M12): katG, Catalase-peroxidase (B0U3C6; by sequence model)
- Xylella fastidiosa (strain M23): katG, Catalase-peroxidase (B2I5Z2; by sequence model)
- Xylella fastidiosa (strain Temecula1 / ATCC 700964): katG, Catalase-peroxidase (Q87C18; by sequence model)
- Yersinia pestis: katG, Catalase-peroxidase (Q9X6B0; by sequence model)
- Yersinia pestis (strain Pestoides F): katG, Catalase-peroxidase (A4TQ37; by sequence model)
- Yersinia pestis bv. Antiqua (strain Angola): katG, Catalase-peroxidase (A9R0X4; by sequence model)
- Yersinia pestis bv. Antiqua (strain Antiqua): katG, Catalase-peroxidase (Q1C435; by sequence model)
- Yersinia pestis bv. Antiqua (strain Nepal516): katG, Catalase-peroxidase (Q1CLM4; by sequence model)
- Yersinia pseudotuberculosis serotype I (strain IP32953): katG, Catalase-peroxidase (Q66E82; by sequence model)
- Yersinia pseudotuberculosis serotype IB (strain PB1/+): katG, Catalase-peroxidase (B2K5B9; by sequence model)
- Yersinia pseudotuberculosis serotype O:1b (strain IP 31758): katG, Catalase-peroxidase (A7FLT3; by sequence model)
- Yersinia pseudotuberculosis serotype O:3 (strain YPIII): katG, Catalase-peroxidase (B1JJB5; by sequence model)
- Zea mays (Maize): CAT2, Catalase isozyme 2 (P12365; by sequence model); CAT1, Catalase isozyme 1 (P18122; by sequence model); CAT3, Catalase isozyme 3 (P18123; by sequence model)

Literature: PMID:15231843, PMID:6853475, PMID:8631329, PMID:19000033, PMID:2029529
